Organism: Bacillus subtilis 168
Source: DBTBS 4.1

Genes; Synonyms; Direction; Genome position; function, COG ID and conserved groups, where given
ykuJ; +; 1484117..1484356; COG4703S
ykuK; +; 1484466..1484984; COG1978S
ykzF; +; 1485118..1485315
ykuL; +; 1485453..1485896; COG4109K
ccpC; ykuM; +; 1486045..1486926; COG0583K
Operon evidence: Northern blotting (2.8 kb transcript)
Reference: Blencke HM, et al. (2006), Kim HJ, et al. (2002)
Comments: An 1.8 kb ykzF-ykuL-ccpC transcript and a 0.9 kb monocistronic ccpC transcript were also detected.
Binding factor
Regulation; Location; Absolute position; Binding seq.(cis-element); Experimental evidence
Spo0A; Positive; ND; ND; ND
Molle V, et al. (2003): GS CH
Spo0A; Positive; ND; ND; ND
Molle V, et al. (2003): GS CH
CcpA; Negative; -81:-60; 1485932..1485953; GAAAAAAGAAAGCGCATACATA
Kim HJ, et al. (2002): GS FT
CcpC; Negative; -10:+15; 1486003..1486027; GGGAGATAAGAAAAACTTATTGATA
Kim HJ, et al. (2002): GS FT
SigA; Promoter; -44:+10; 1485969..1486022; GGGCTTGAATAAGAAACTAAGATTTTATTAGAATGGGAGATAAGAAAAACTTAT
Kim HJ, et al. (2002): PE
Terminator sequence; Absolute position; Position from stop codon; Free energy [kcal/mol]
Downstream of
TTAAAGACAGCGAGGTGCTGTCTTTTTTTTATTTATC >>>>>> <<<<<<
ccpC

Regulated operon: ykuJK-ykzF-ykuL-ccpC
